Organism: Homo sapiens
Source: CORUM
Purification: electrophoretic mobility shift assay
Reference: PMID 7540136

Subunits (3):
- ELK1 (ETS transcription factor ELK1): ETS domain-containing protein Elk-1
- ELK3 (ETS transcription factor ELK3): ETS domain-containing protein Elk-3
- SRF (serum response factor): Serum response factor

Complex: ELK1-SRF-ELK3 complex
Functions: regulation of DNA-templated transcription; regulation of RNA biosynthetic process
